Transport systems of one family in the Transporter Classification Database (β-Barrel Porins).

Omp2a porin of 386 aas. The 3-d structure reveals a 16-stranded β-barrel with an α-helix on the third loop folding inside the barrel and forming the constriction zone of the channel, a typical feature of general porins (Lopes-Rodrigues et al. 2019). The preferential diffusion of cations over anions has been experimentally observed. Transports maltotetraose (Lopes-Rodrigues et al. 2019).
  Example: Omp2a of Brucella melitensis biovar Abortus [Bacteria]
  Substrates: UDP-sugar, maltooligosaccharide
  Protein: Q44618 - Omp2a - Brucella abortus - 3 TMS - Cell membrane / Peripheral membrane protein
  PMIDs: 8573514

Outer membrane porin of 428 aas, Omp2
  Example: Omp2 of Rhizobium freirei [Proteobacteria]
  Substrates: molecule
  Protein: N6TXY8 - Uncharacterized protein - Rhizobium sp. PRF 81

Putative porin of 384 aas.
  Example: Porin of Agrobacterium deltaense
  Protein: CUX25809.1 - hypothetical protein AGR7C_Cc170044 - Agrobacterium deltaense Zutra 3/1 - 1 TMS

The entry described above is The Brucella Omp2 Porin (B-Omp2) Family (TC 1.B.64).